CXXC1 (CXXC finger protein 1)
Signalling relations curated in SPIKE. Organism: Homo sapiens.

Member of: SETD1-COMPASS (complex)
Interacts with: TFIP11 (IP) [PMID 16713569]; USP12 (IP) [PMID 16713569]; KLHL27 (IP) [PMID 16713569]; TBP (IP) [PMID 16713569]; BTBD9 (IP) [PMID 16713569]; KLHL2 (IP) [PMID 16713569]; SETD1A (IP) [PMID 18082152, 18680430]; SETD1B (IP) [PMID 18680430]; KMT2A (IP) [PMID 18082152]; DNMT1 (IP) [PMID 18680430]; KMT2D (IP) [PMID 18082152]; UBR7 (IP) [PMID 16713569]